MNXR172383: aclacinomycin-T 2-deoxy-L-fucose transferase

Reaction: 2-Deoxy-fucosyl-rhodosaminyl-aklavinone (MNXM1099863) + dTDP (MNXM152) = dTDP-2-deoxy-beta-L-fucose (MNXM1099864) + Rhodosaminyl-aklavinone (MNXM1099865)
Not balanced or not checked.
EC numbers: 2.4.1.327 (aclacinomycin-T 2-deoxy-L-fucose transferase)

The same reaction in each source database:
- SABIO-RK 14528: dTDP-2-deoxy-beta-L-fucose + Rhodosaminyl-aklavinone = dTDP + 2-Deoxy-fucosyl-rhodosaminyl-aklavinone
